Swainston2016 - Reconstruction of human metabolic network (Recon 2.2) (BioModels MODEL1603150001): Vitamin B6 metabolism
Organism: Homo sapiens
11 reactions and 4 genes.

1. hypothetical enyme (HYPOE), EC 3.1.3.74
   H2O + pyridoxamine 5'-phosphate(1-) → phosphate + pyridoxaminium(1+)  (cytoplasm)
   Genes: PDXP
   Evidence: PMID 14522954, 6380540

2. pyridoxamine kinase (PYDAMK), EC 2.7.1.35
   ATP(4-) + pyridoxaminium(1+) → ADP(3-) + H+ + pyridoxamine 5'-phosphate(1-)  (cytoplasm)
   Genes: PDXK

3. pyridoxamine 5-phosphate oxidase (PYAM5POr), EC 1.4.3.5
   H2O + dioxygen + pyridoxamine 5'-phosphate(1-) → hydrogen peroxide + ammonium + pyridoxal 5'-phosphate(2-)  (cytoplasm)
   Genes: PNPO
   Evidence: PMID 6380540

4. Pyridoxal 5-phosphate phosphatase (PYDXPP), EC 3.1.3.74
   H2O + pyridoxal 5'-phosphate(2-) → phosphate + pyridoxal  (cytoplasm)
   Genes: PDXP
   Evidence: PMID 14522954, 6380540

5. pyridoxal dehydrogenase (PYDXDH), EC 1.2.3.1
   H2O + dioxygen + pyridoxal → hydrogen peroxide + 4-pyridoxate  (cytoplasm)
   Genes: AOX1
   Evidence: PMID 6380540

6. pyridoxal kinase (PYDXK), EC 2.7.1.35
   ATP(4-) + pyridoxal → ADP(3-) + H+ + pyridoxal 5'-phosphate(2-)  (cytoplasm)
   Genes: PDXK

7. Pyridoxamine:oxygen oxidoreductase (deaminating) Vitamin B6 metabolism EC:1.4.3.5 (r0388)
   H2O + dioxygen + pyridoxaminium(1+) → hydrogen peroxide + ammonium + pyridoxal  (cytoplasm)
   Genes: PNPO
   Evidence: PMID 6088736, 9601034

8. pyridoxine 5-phosphate oxidase (PDX5PO), EC 1.4.3.5
   dioxygen + pyridoxine 5'-phosphate(2-) → hydrogen peroxide + pyridoxal 5'-phosphate(2-)  (cytoplasm)
   Genes: PNPO
   Evidence: PMID 15182361, 6380540

9. Pyridoxine 5-phosphate phosphatase (PDXPP), EC 3.1.3.74
   H2O + pyridoxine 5'-phosphate(2-) → phosphate + pyridoxine  (cytoplasm)
   Genes: PDXP
   Evidence: PMID 14522954, 6380540

10. pyridoxine kinase (PYDXNK), EC 2.7.1.35
   ATP(4-) + pyridoxine → ADP(3-) + H+ + pyridoxine 5'-phosphate(2-)  (cytoplasm)
   Genes: PDXK

11. Pyridoxine:oxygen oxidoreductase (deaminating) Vitamin B6 metabolism EC:1.1.3.12 (r0389)
   dioxygen + pyridoxine → hydrogen peroxide + pyridoxal  (cytoplasm)
   Genes: PNPO
   Evidence: PMID 6088736, 9601034

Genes: PDXP, PNPO, PDXK, AOX1